Flavonoid biosynthesis in Ipomoea nil (Japanese morning glory) (Pharbitis nil)

Class: Secondary metabolite biosynthesis

Member: Chalcone synthase A, gene CHSA, UniProt P48395, EC 2.3.1.74
  (E)-4-coumaroyl-CoA + 3 malonyl-CoA + 3 H(+) = 2',4,4',6'-tetrahydroxychalcone + 3 CO2 + 4 CoA [RHEA:11128]
  Function: The primary product of this enzyme is 4,2',4',6'-tetrahydroxychalcone (also termed naringenin-chalcone or chalcone) which can under specific conditions spontaneously isomerize into naringenin.
Member: Chalcone synthase B, gene CHSB, UniProt P48396, EC 2.3.1.74
  (E)-4-coumaroyl-CoA + 3 malonyl-CoA + 3 H(+) = 2',4,4',6'-tetrahydroxychalcone + 3 CO2 + 4 CoA [RHEA:11128]
Member: Chalcone synthase D, gene CHSD, UniProt O22045, EC 2.3.1.74
  (E)-4-coumaroyl-CoA + 3 malonyl-CoA + 3 H(+) = 2',4,4',6'-tetrahydroxychalcone + 3 CO2 + 4 CoA [RHEA:11128]
Member: Chalcone synthase E, gene CHSE, UniProt O22046, EC 2.3.1.74
  (E)-4-coumaroyl-CoA + 3 malonyl-CoA + 3 H(+) = 2',4,4',6'-tetrahydroxychalcone + 3 CO2 + 4 CoA [RHEA:11128]
